Compound: 1,2,3,6-Tetrakis-O-galloyl-beta-D-glucose
KEGG compound C04516
Also called: 1,2,3,6-Tetra-O-galloyl-beta-D-glucose

Properties:
- Formula: C34H28O22
- Exact mass: 788.1072
- Mol weight: 788.57

Reactions:
- 1-O-Galloyl-beta-D-glucose + 1,2,3,6-Tetrakis-O-galloyl-beta-D-glucose <=> D-Glucose + Pentagalloylglucose (R04498, EC 2.3.1.143)

Cross-references:
- CAS: 79886-50-3
- PubChem: 7129
- ChEBI: 17527
- KNApSAcK: C00032577
- J-GLOBAL: J338.242G
